# electron transport protein HydN
KEGG ortholog K05796
Symbol: hydN

[Functional classification]
- KEGG Orthology (KO) > Not Included in Pathway or Brite > Unclassified: metabolism > Energy metabolism

[Genes in model organisms]
- Escherichia coli K-12 MG1655: hydN

[Cross-references]
- COG: COG1142

[References]
- Maier T et al. Analysis of the hydA locus of Escherichia coli: two genes (hydN and hypF) involved in formate and hydrogen metabolism. Arch Microbiol 165:333-41 (1996) PMID:8661925
